Organism: Homo sapiens
Category: Metabolite Pathway / Drug Action

Description:
Quinidine is a medication used to restore normal sinus rhythm, treat atrial fibrillation and flutter, and treat ventricular arrhythmias. It can be found under the brand name Nuedexta. Quinidine is a D-isomer of quinine present in the bark of the Cinchona tree and similar plant species. This alkaloid was first described in 1848 and has a long history as an antiarrhythmic medication. Quinidine is considered the first antiarrhythmic drug (class Ia) and is moderately efficacious in the acute conversion of atrial fibrillation to normal sinus rhythm. It prolongs cellular action potential by blocking sodium and potassium currents. A phenomenon known as “quinidine syncope” was first described in the 1950s, characterized by syncopal attacks and ventricular fibrillation in patients treated with this drug. Quinidine has a complex electrophysiological profile that has not been fully elucidated. The antiarrhythmic actions of this drug are mediated through effects on sodium channels in Purkinje fibers. Quinidine blocks the rapid sodium channel (INa), decreasing the phase zero of rapid depolarization of the action potential. Quinidine also reduces repolarizing K+ currents (IKr, IKs), the inward rectifier potassium current (IK1), and the transient outward potassium current Ito, as well as the L-type calcium current ICa and the late INa inward current. The type 5 subunit alpha channel is targeted. The reduction of these currents leads to the prolongation of the action potential duration. By shortening the plateau but prolonging late depolarization, quinidine facilitates the formation of early afterdepolarisation (EAD). Some side effects of using quinidine may include nausea, heartburn, fever, and dizziness. Quinidine is administered as an oral tablet.

Proteins:
Voltage-dependent P/Q-type calcium channel subunit alpha-1A (CACNA1A, O00555); Voltage-dependent L-type calcium channel subunit beta-1 (CACNB1, Q02641); Voltage-dependent calcium channel subunit alpha-2/delta-2 (CACNA2D2, Q9NY47); Ryanodine receptor 2 (RYR2, Q92736); Tropomyosin alpha-1 chain (TPM1, P09493); Tropomyosin beta chain (TPM2, P07951); Sodium channel protein type 5 subunit alpha (SCN5A, Q14524); Potassium voltage-gated channel subfamily D member 3 (KCND3, Q9UK17); Kv channel-interacting protein 2 (KCNIP2, Q9NS61); Potassium voltage-gated channel subfamily E member 2 (KCNE2, Q9Y6J6); Potassium voltage-gated channel subfamily H member 2 (KCNH2, Q12809); Putative Dol-P-Glc:Glc(2)Man(9)GlcNAc(2)-PP-Dol alpha-1,2-glucosyltransferase (ALG10B, Q5I7T1); Potassium voltage-gated channel subfamily KQT member 1 (KCNQ1, P51787); Potassium voltage-gated channel subfamily E member 1 (KCNE1, P15382); ATP-binding cassette sub-family C member 8 (ABCC8, Q09428); ATP-sensitive inward rectifier potassium channel 8 (KCNJ8, Q15842); ATP-sensitive inward rectifier potassium channel 11 (KCNJ11, Q14654); ATP-binding cassette sub-family C member 9 (ABCC9, O60706); Inward rectifier potassium channel 2 (KCNJ2, P63252); Inward rectifier potassium channel 4 (KCNJ4, P48050); Potassium voltage-gated channel subfamily A member 5 (KCNA5, P22460); Disks large homolog 1 (DLG1, Q12959); G protein-activated inward rectifier potassium channel 1 (KCNJ3, P48549); G protein-activated inward rectifier potassium channel 4 (KCNJ5, P48544); Potassium channel subfamily K member 1 (KCNK1, O00180); Potassium/sodium hyperpolarization-activated cyclic nucleotide-gated channel 4 (HCN4, Q9Y3Q4); Voltage-dependent T-type calcium channel subunit alpha-1H (CACNA1H, O95180); Voltage-dependent T-type calcium channel subunit alpha-1G (CACNA1G, O43497); cAMP-dependent protein kinase catalytic subunit alpha (PRKACA, P17612); cAMP-dependent protein kinase type I-alpha regulatory subunit (PRKAR1A, P10644)

Compounds and other labels in the diagram:
Calcium; Potassium; Quinidine; Sodium; Troponin

References:
PMID 29126136, PMID 28685701, PMID 24927480, PMID 15046072, PMID 8809036, PMID 11159936, PMID 21349352, PMID 23280837, PMID 28895081, PMID 11287421, PMID 10676964, PMID 11263977, PMID 11034315, PMID 11101505, PMID 15368194

Pathway: Quinidine Action Pathway (New) (SMP0126282, PW127871)